MNXR140040: D-lactate dehydrogenase (cytochrome)

Reaction: (R)-lactate (MNXM1371362) + 2 an oxidized c-type cytochrome (MNXM230) = 2 H(+) (MNXM1) + pyruvate (MNXM23) + 2 a reduced c-type cytochrome (MNXM731959)
Mass and charge balanced.
EC numbers: 1.1.2.4 (D-lactate dehydrogenase (cytochrome))

The same reaction in each source database:
- MetaCyc D-LACTATE-DEHYDROGENASE-CYTOCHROME-RXN: (R)-lactate + 2 an oxidized c-type cytochrome <=> pyruvate + 2 a reduced c-type cytochrome + 2 H+
